MNXR198451: reaction in the MetaNetX namespace

Reaction: UDP + lipid A-core oligosaccharide (E. coli K-12 core type with D-GlcNAc) + H(+) = UDP-N-acetyl-alpha-D-glucosamine + lipid A-core oligosaccharide (E. coli K-12 core type)
Mass and charge balanced.
Compounds:
- UDP (MNXM1102128; chebi:58223), C9H11N2O12P2, charge -3, SMILES O=C1C=CN([C@@H]2O[C@H](COP(=O)([O-])OP(=O)([O-])[O-])[C@@H](O)[C@H]2O)C(=O)N1
- lipid A-core oligosaccharide (E. coli K-12 core type with D-GlcNAc) (MNXM1371857; metacycM:CPD0-939), C170H295N3O94P4, charge -10, SMILES CCCCCCCCCCCCCC(=O)O[C@H](CCCCCCCCCCC)CC(=O)O[C@@H]1[C@@H](NC(=O)C[C@@H](CCCCCCCCCCC)OC(=O)CCCCCCCCCCC)[C@H](OC[C@H]2O[C@H](OP(=O)([O-])[O-])[C@H](NC(=O)C[C@H](O)CCCCCCCCCCC)[C@@H](OC(=O)C[C@H](O)CCCCCCCCCCC)[C@@H]2O)O[C@H](CO[C@]2(C(=O)[O-])C[C@@H](O[C@]3(C(=O)[O-])C[C@@H](O)[C@@H](O)[C@@H]([C@H](O)CO)O3)[C@@H](O[C@H]3O[C@H]([C@@H](O)CO)[C@@H](OP(=O)([O-])[O-])[C@H](O[C@H]4O[C@H]([C@H](O)CO[C@H]5O[C@H]([C@@H](O)CO)[C@@H](O)[C@H](O)[C@@H]5O)[C@@H](OP(=O)([O-])[O-])[C@H](O[C@H]5O[C@H](CO[C@H]6O[C@H](CO)[C@H](O)[C@H](O)[C@H]6O)[C@@H](O)[C@H](O[C@H]6O[C@H](CO)[C@@H](O)[C@H](O)[C@H]6O[C@H]6O[C@H](CO[C@H]7O[C@H]([C@@H](O)CO[C@H]8O[C@@H](CO)[C@H](O)[C@@H](O)[C@@H]8NC(C)=O)[C@@H](O)[C@H](O)[C@@H]7O)[C@@H](O)[C@H](O)[C@H]6O)[C@H]5O)[C@@H]4O)[C@@H]3O)[C@@H]([C@H](O)CO)O2)[C@H]1OP(=O)([O-])[O-]
- H(+) (MNXM1; mnx:PROTON), H, charge 1, SMILES [H+]
- UDP-N-acetyl-alpha-D-glucosamine (MNXM1104529; chebi:57705), C17H25N3O17P2, charge -2, SMILES CC(=O)N[C@H]1[C@@H](OP(=O)([O-])OP(=O)([O-])OC[C@H]2O[C@@H](N3C=CC(=O)NC3=O)[C@H](O)[C@@H]2O)O[C@H](CO)[C@@H](O)[C@@H]1O
- lipid A-core oligosaccharide (E. coli K-12 core type) (MNXM1372373; metacycM:CPD-21359), C162H282N2O89P4, charge -10, SMILES CCCCCCCCCCCCCC(=O)O[C@H](CCCCCCCCCCC)CC(=O)O[C@@H]1[C@@H](NC(=O)C[C@@H](CCCCCCCCCCC)OC(=O)CCCCCCCCCCC)[C@H](OC[C@H]2O[C@H](OP(=O)([O-])[O-])[C@H](NC(=O)C[C@H](O)CCCCCCCCCCC)[C@@H](OC(=O)C[C@H](O)CCCCCCCCCCC)[C@@H]2O)O[C@H](CO[C@]2(C(=O)[O-])C[C@@H](O[C@]3(C(=O)[O-])C[C@@H](O)[C@@H](O)[C@@H]([C@H](O)CO)O3)[C@@H](O[C@H]3O[C@H]([C@@H](O)CO)[C@@H](OP(=O)([O-])[O-])[C@H](O[C@H]4O[C@H]([C@H](O)CO[C@H]5O[C@H]([C@@H](O)CO)[C@@H](O)[C@H](O)[C@@H]5O)[C@@H](OP(=O)([O-])[O-])[C@H](O[C@H]5O[C@H](CO[C@H]6O[C@H](CO)[C@H](O)[C@H](O)[C@H]6O)[C@@H](O)[C@H](O[C@H]6O[C@H](CO)[C@@H](O)[C@H](O)[C@H]6O[C@H]6O[C@H](CO[C@H]7O[C@H]([C@@H](O)CO)[C@@H](O)[C@H](O)[C@@H]7O)[C@@H](O)[C@H](O)[C@H]6O)[C@H]5O)[C@@H]4O)[C@@H]3O)[C@@H]([C@H](O)CO)O2)[C@H]1OP(=O)([O-])[O-]

The same reaction in each source database:
- MetaCyc RXN-19737: UDP-N-acetyl-alpha-D-glucosamine + lipid A-core oligosaccharide (E. coli K-12 core type) => lipid A-core oligosaccharide (E. coli K-12 core type with D-GlcNAc) + UDP + H+
